# CRL3 E3 ubiquitin ligase complex, KBTBD3 variant
Organism: Homo sapiens
Complex Portal accession: CPX-8942
Also called: CRL3-KBTBD2 complex; BCR3 -KBTBD2 complex; BTB-CUL3-RBX1 complex
Assembly: Heterohexamer

E3 ubiquitin ligase which catalyzes the transfer of ubiquitin from an E2 enzyme to a substrate bound to a substrate receptor by promoting the formation of an isopeptide bond between the Ub carboxy-terminus and specific lysine side chains on the substrate.

Properties: The cullin protein (CUL3) acts as an assembly factor that provides a scaffold for assembly of a RING box-domain protein (RBX1) and a BTB (Bric-a-brac, Tramtrack, and Broad) domain-containing proteins as substrate receptor. The BTB adaptor domain dimerizes and recruits two CUL3 subunits into the CRL3 complex via an 8 amino acid N-terminal extension sequence of CUL3 which enables binding to the 3-box, a two-helix extension of the BTB domain, in a hydrophobic groove centrally located between the BTB and BACK domains of the adaptor. The BTB-containing proteins typically host a second protein-protein interaction domain, so that a single subunit functions as both adaptor and substrate-recognition module.

Gene Ontology: Cul3-RING ubiquitin ligase complex (GO:0031463); proteasome-mediated ubiquitin-dependent protein catabolic process (GO:0043161); ubiquitin binding (GO:0043130); ubiquitin protein ligase activity (GO:0061630)

Components:
- RBX1 (E3 ubiquitin-protein ligase RBX1, UniProt P62877), 2 copies
- CUL3 (Cullin-3, UniProt Q13618), 2 copies
- KBTBD3 (Kelch repeat and BTB domain-containing protein 3, UniProt Q8NAB2), 2 copies

EC: 2.3.2.32
Evidence: biological system reconstruction evidence based on inference from background scientific knowledge used in manual assertion (ECO:0005547)
References: PMID 31898230